Curated chemical-gene interactions, Comparative Toxicogenomics Database
Organism: Canis lupus familiaris

Interactions in context:
- Atropine inhibits the reaction [SCT protein results in increased abundance of the compound] (PMID 3562434)
- [Ceruletide co-treated with SCT protein] results in increased abundance of the compound (PMID 3562434)
- SCT protein results in increased abundance of the compound (PMID 3562434)

Compound: Bicarbonates (MeSH D001639)
